Reaction catalysed:
- propane-1,2-diol = propanal + H2O
Rhea reactions: propane-1,2-diol = propanal + H2O (RHEA:14569)
Cofactors recorded on its proteins: adenosylcob(III)alamin (6)
Pathways recorded on its proteins:
- Polyol metabolism; 1,2-propanediol degradation (6)

Swiss-Prot proteins (6 in 2 organisms):
- Citrobacter freundii: pduC (P0DUM7), pduD (P0DUM8), pduE (P0DUM9)
- Salmonella typhimurium (strain LT2 / SGSC1412 / ATCC 700720): pduC (P37450), pduD (O31041), pduE (O31042)

This is EC 4.2.1.28, propanediol dehydratase.
Class: Lyases (EC 4.-.-.-) > Carbon-oxygen lyases (EC 4.2.-.-) > Hydro-lyases (EC 4.2.1.-)
Comments:
- Two different forms of the enzyme have been described.
- One form requires a cobamide cofactor, while the other is a glycyl radical enzyme.
- The cobamide-dependent enzyme has been shown to also dehydrate ethylene glycol to acetaldehyde.
